SBML model, repository NawelZk/Large_scale_computational_modelling_of_the_M1_and_M2_synovial_macrophages_in_Rheumatoid_Arthritis: M1_model_export_upstream_phenotype_of_interest (part 2 of 2)

Created by CaSQ 1.3.0

- IL1B_M1 macrophage : Extracellular Space: level 1 if sa2461 = 1; otherwise 0
   inputs: IL1B_M1 macrophage : Secreted components (activates)
- TRADD: level 1 if csa39 = 1; otherwise 0
   inputs: TNF/TNFRSF1A_complex (activates)
   PMID 11821416
   Reference hsa04668+7132
- p38 MAP KINASE_phosphorylated_M1 macrophage : Cytoplasm: level 1 if (sa12 = 1 or sa56 = 1 or csa40 = 1) and sa3837 = 0; otherwise 0
   inputs: MKK3_phosphorylated (activates), MKK6_phosphorylated (activates), C5a/C5aR1_complex (activates), DUSP1 (inhibits)
   PMID 10811125, PMID 15313431, PMID 11585703, PMID 12893778, PMID 12370187
   Reference hsa04620+5606
- TNF_M1 macrophage : Extracellular Space: level 1 if sa2456 = 1; otherwise 0
   inputs: TNF_M1 macrophage : Secreted components (activates)
- IRAK4_phosphorylated: level 1 if sa9 = 1 or csa12 = 1 or csa5 = 1 or csa20 = 1; otherwise 0
   inputs: MYD88 (activates), MYD88/TIRAP/TOLLIP_complex (activates), TLR7/TLR8/ssRNA_complex (activates), TLR9/DNA_complex (activates)
   PMID 25201411, PMID 20400509
   Reference hsa04620+4620 Reference hsa04620+54472 Reference hsa04024+5594 Reference hsa04620+51284
- TRAF6_ubiquitinated: level 1 if sa10 = 1 and csa35 = 1 and sa33 = 0; otherwise 0
   inputs: TRAF6 (activates), PP4 (inhibits), UEV1A/UBC13_complex (activates)
   PMID 29950522, PMID 18634786
- TAB2_phosphorylated: level 1 if csa33 = 1; otherwise 0
   inputs: IRAK1/IRAK4_complex (activates)
   PMID 11518704
- TPL2: level 1 if csa17 = 1 and csa8 = 1; otherwise 0
   inputs: NFKB1/TPL2_complex (activates), IKK_complex (activates)
   PMID 12667451
   Reference hsa04620+1326
- MEK1_phosphorylated: level 1 if sa44 = 1 or sa129 = 1; otherwise 0
   inputs: TPL2 (activates), RAF1 (activates)
   Reference hsa04620+5604
- MEK2_phosphorylated: level 1 if sa44 = 1 or sa129 = 1; otherwise 0
   inputs: TPL2 (activates), RAF1 (activates)
   Reference hsa04620+5605 Reference hsa04151+5894
- ERK1_phosphorylated_M1 macrophage : Cytoplasm: level 1 if sa47 = 1 or sa49 = 1 or csa40 = 1 or csa88 = 1; otherwise 0
   inputs: MEK1_phosphorylated (activates), MEK2_phosphorylated (activates), C5a/C5aR1_complex (activates), GNB/GNG/GNAI3_complex (activates)
   PMID 15313431, PMID 10683440, PMID 26991409, PMID 24396730
   Reference hsa04620+5594
- AP-1: level 1 if sa408 = 1 and sa409 = 1; otherwise 0
   inputs: c-FOS_M1 macrophage : nucleus (activates), c-JUN_phosphorylated_M1 macrophage : nucleus (activates)
- AP-1_phosphorylated: level 1 if (sa2 = 1 or sa63 = 1 or sa180 = 1) and sa53 = 1; otherwise 0
   inputs: AP-1 (activates), p38 MAP KINASE_phosphorylated_M1 macrophage : nucleus (activates), JNK1_phosphorylated_M1 macrophage : nucleus (activates), ERK1_phosphorylated_M1 macrophage : nucleus (activates)
- MKK6_phosphorylated: level 1 if csa3 = 1 or csa16 = 1 or csa38 = 1 or sa189 = 1; otherwise 0
   inputs: TRAF6/ECSIT/MEKK1/TAB1/TAB2/TAK1_complex (activates), TRAF6/TAB1/TAB2/TAK1_complex (activates), TRAF2/RIP1/TRADD/TAK1/TAB1/TAB2_complex (activates), ASK1 (activates)
   PMID 31780630
   Reference hsa04620+5608
- MKK4_phosphorylated: level 1 if csa16 = 1 or csa38 = 1 or sa189 = 1 or sa42 = 1; otherwise 0
   inputs: TRAF6/TAB1/TAB2/TAK1_complex (activates), TRAF2/RIP1/TRADD/TAK1/TAB1/TAB2_complex (activates), ASK1 (activates), MEKK1 (activates)
   PMID 19351724, PMID 12456688
   Reference hsa04620+6885
- MKK7_phosphorylated: level 1 if csa3 = 1 or csa16 = 1 or csa38 = 1 or sa189 = 1; otherwise 0
   inputs: TRAF6/ECSIT/MEKK1/TAB1/TAB2/TAK1_complex (activates), TRAF6/TAB1/TAB2/TAK1_complex (activates), TRAF2/RIP1/TRADD/TAK1/TAB1/TAB2_complex (activates), ASK1 (activates)
   PMID 19351724
   Reference hsa04620+6885
- JNK1_phosphorylated_M1 macrophage : Cytoplasm: level 1 if sa60 = 1 or sa58 = 1 or sa189 = 1 or sa119 = 1; otherwise 0
   inputs: MKK7_phosphorylated (activates), MKK4_phosphorylated (activates), ASK1 (activates), Rac1 (activates)
   PMID 12893778, PMID 19671746
   Reference hsa04620+5599 Reference hsa04210+4217
- JNK1_phosphorylated_M1 macrophage : nucleus: level 1 if sa62 = 1; otherwise 0
   inputs: JNK1_phosphorylated_M1 macrophage : Cytoplasm (activates)
- TNFA_rna: level 1 if csa9 = 1 and sa54 = 1 and sa3 = 1 and sa192 = 1; otherwise 0
   inputs: RELA/NFKB1_complex_M1 macrophage : nucleus (activates), AP-1_phosphorylated (activates), MK2_phosphorylated (activates), NFAT5 (activates)
   PMID 30850014, PMID 15557189, PMID 7929820, PMID 16027109, PMID 27413250
   Reference hsa04064+7124 Reference hsa04620+7124 Reference hsa04668+K03156 Reference hsa04620+7189 Reference hsa04620+3663
- Bcl2_rna: level 1 if csa9 = 1 and csa49 = 1 and csa54 = 1 and csa405 = 1; otherwise 0
   inputs: RELA/NFKB1_complex_M1 macrophage : nucleus (activates), STAT1/STAT2/IRF9_complex (activates), STAT1/STAT1_complex (activates), STAT5/CRKL_complex (activates)
   PMID 29728695
   Reference hsa04064+596 Reference hsa04630+596
- XIAP: level 1 if csa9 = 1; otherwise 0
   inputs: RELA/NFKB1_complex_M1 macrophage : nucleus (activates)
   Reference hsa04064+331
- cFLIP: level 1 if csa9 = 1; otherwise 0
   inputs: RELA/NFKB1_complex_M1 macrophage : nucleus (activates)
   Reference hsa04064+8837
- IL12_M1 macrophage : Extracellular Space: level 1 if sa2446 = 1; otherwise 0
   inputs: IL12_M1 macrophage : Secreted components (activates)
- CXCL1_M1 macrophage : Secreted components: level 1 if csa9 = 1 and sa54 = 1; otherwise 0
   inputs: RELA/NFKB1_complex_M1 macrophage : nucleus (activates), AP-1_phosphorylated (activates)
   Reference hsa04064+2919 Reference hsa04668+2919
- Rac1: level 1 if (csa28 = 1 or csa23 = 1) and sa3266 = 0; otherwise 0
   inputs: TLR1/TLR2/biglycan_complex (activates), TLR2/TLR6/biglycan_complex (activates), RHOA (inhibits)
   PMID 17604107
   Reference hsa04620+7096 Reference hsa04620+10333
- PI3K: level 1 if (sa119 = 1 or sa32 = 1 or csa40 = 1 or csa42 = 1 or sa297 = 1 or sa2649 = 1 or sa3313 = 1 or csa458 = 1 or sa3818 = 1 or csa462 = 1 or sa444 = 1) and sa3836 = 0; otherwise 0
   inputs: Rac1 (activates), TRAF6_ubiquitinated (activates), C5a/C5aR1_complex (activates), CSF2RA/CSF2RB/CSF2_complex (activates), HRAS (activates), PTK2 (activates), PIK3AP1_phosphorylated (activates), CD40LG/ITGB1/ITGA1_complex (activates), JAK2 (activates), JAK1/TYK2_complex (activates), Src (activates), INPP5A (inhibits)
   PMID 29729098, PMID 27014261, PMID 29710512, PMID 20173116, PMID 11289110, PMID 31547193
   Reference hsa04620+5879 Reference hsa04666+6850 Reference hsa04666+9846 Reference hsa04666+3635 Reference hsa04151+3716 Reference hsa04151+3716
- AKT1: level 1 if sa121 = 1; otherwise 0
   inputs: PI3K (activates)
   Reference hsa04620+5290
- RAF1: level 1 if sa297 = 1 and sa123 = 0; otherwise 0
   inputs: AKT1 (inhibits), HRAS (activates)
   PMID 1437148
   Reference hsa04151+207 Reference hsa04666+5580
- TRAM1: level 1 if csa18 = 1; otherwise 0
   inputs: TLR4/Md2/CD14/fibrinogen_complex (activates)
   Reference hsa04620+7099
- TRAF3: level 1 if csa76 = 1; otherwise 0
   inputs: TRAM1/TRIF_complex (activates)
   PMID 21660053
   Reference hsa04620+148022
- IRF3_phosphorylated: level 1 if csa26 = 1 or csa8 = 1; otherwise 0
   inputs: IKKE/TBK1/TRAF3_complex (activates), IKK_complex (activates)
   Reference hsa04620+9641
- IRF7: level 1 if csa26 = 1 or csa8 = 1 or sa152 = 1; otherwise 0
   inputs: IKKE/TBK1/TRAF3_complex (activates), IKK_complex (activates), OPN (activates)
   Reference hsa04620+9641 Reference hsa04620+1147 Reference hsa04620+6696
- TRIF: level 1 if csa36 = 1; otherwise 0
   inputs: TLR3/dsRNA_complex (activates)
   Reference hsa04620+7098
- ERK1_phosphorylated_M1 macrophage : nucleus: level 1 if sa52 = 1; otherwise 0
   inputs: ERK1_phosphorylated_M1 macrophage : Cytoplasm (activates)
   PMID 30857244
- ASK1: level 1 if csa4 = 1 or sa428 = 1; otherwise 0
   inputs: TRADD/TRAF2/RIP1_complex (activates), DAXX (activates)
   PMID 10688666
   Reference hsa04210+1616
- NFAT5: level 1 if sa52 = 1 or sa24 = 1; otherwise 0
   inputs: ERK1_phosphorylated_M1 macrophage : Cytoplasm (activates), p38 MAP KINASE_phosphorylated_M1 macrophage : Cytoplasm (activates)
   PMID 26788461
- BCL3_rna: level 1 if sa54 = 1 and csa9 = 1 and csa66 = 1; otherwise 0
   inputs: AP-1_phosphorylated (activates), RELA/NFKB1_complex_M1 macrophage : nucleus (activates), STAT3/STAT3_complex (activates)
   PMID 12673894
   Reference hsa04668+602
- CSF2_M1 macrophage : Extracellular Space: level 1 if sa2455 = 1; otherwise 0
   inputs: CSF2_M1 macrophage : Secreted components (activates)
- BCL2_M1 macrophage :Mitochondria membrane: level 1 if sa83 = 1; otherwise 0
   inputs: Bcl2_rna (activates)
- BCL2_M1 macrophage :Mitochondria membrane_active: level 1 if sa231 = 1 and sa233 = 0 and sa286 = 0; otherwise 0
   inputs: BCL2_M1 macrophage :Mitochondria membrane (activates), BAD (inhibits), Bim (inhibits)
   Reference hsa04151+572 Reference hsa04151+6256 Reference hsa04210+10018
- FADD: level 1 if csa12 = 1 or csa91 = 1; otherwise 0
   inputs: MYD88/TIRAP/TOLLIP_complex (activates), FASL/FAS_complex (activates)
   Reference hsa04620+4615 Reference hsa04210+355
- CASP8: level 1 if sa235 = 1 and sa92 = 0; otherwise 0
   inputs: FADD (activates), cFLIP (inhibits)
   Reference hsa04620+8772
- CASP3: level 1 if sa237 = 1; otherwise 0
   inputs: CASP8 (activates)
   Reference hsa04620+841 Reference hsa04210+331
- CASP7: level 1 if sa237 = 1; otherwise 0
   inputs: CASP8 (activates)
   Reference hsa04620+841 Reference hsa04210+331
- apoptosis_M1_macrophage_phenotype: level 1 if (sa237 = 1 or sa239 = 1 or sa241 = 1 or sa280 = 1 or sa286 = 1 or sa2456 = 1 or sa2451 = 1 or csa90 = 1) and sa285 = 0 and sa300 = 0 and sa232 = 0 and sa282 = 0; otherwise 0
   inputs: CASP8 (activates), CASP3 (activates), CASP7 (activates), p53_phosphorylated (activates), Mcl1_rna (inhibits), Bim (activates), TNF_M1 macrophage : Secreted components (activates), p21_rna (inhibits), FASL_M1 macrophage : Secreted components (activates), BCL2_M1 macrophage :Mitochondria membrane_active (inhibits), BCL2L1_M1 macrophage :Mitochondria_active (inhibits), NLRP3 INFLAMMASOME_complex (activates)
- proliferation/survival_M1_macrophage_phenotype: level 1 if (sa88 = 1 or sa103 = 1 or sa180 = 1 or sa2 = 1 or sa278 = 1 or sa92 = 1 or sa208 = 1 or sa208 = 1 or sa403 = 1 or sa404 = 1 or sa2446 = 1 or sa2452 = 1 or sa2454 = 1 or sa2455 = 1 or sa300 = 1 or sa2447 = 1 or sa3367 = 1 or sa24 = 1) and sa347 = 0; otherwise 0
   inputs: XIAP (activates), CXCL1_M1 macrophage : Secreted components (activates), ERK1_phosphorylated_M1 macrophage : nucleus (activates), p38 MAP KINASE_phosphorylated_M1 macrophage : nucleus (activates), MDM2_phosphorylated (activates), cFLIP (activates), BCL3_rna (activates), c-FOS_M1 macrophage : Cytoplasm_active (activates), c-JUN_phosphorylated_M1 macrophage : Cytoplasm (activates), IL12_M1 macrophage : Secreted components (activates), IL8_M1 macrophage : Secreted components (activates), CCL2_M1 macrophage : Secreted components (activates), CSF2_M1 macrophage : Secreted components (activates), p21_rna (activates), p15_rna (inhibits), IL6_M1 macrophage : Secreted components (activates), c-Myc_rna (activates), p38 MAP KINASE_phosphorylated_M1 macrophage : Cytoplasm (activates)
- osteoclastogenesis_M1_macrophage_phenotype: level 1 if sa403 = 1 or sa404 = 1 or sa2461 = 1 or sa54 = 1 or sa2448 = 1; otherwise 0
   inputs: c-FOS_M1 macrophage : Cytoplasm_active (activates), c-JUN_phosphorylated_M1 macrophage : Cytoplasm (activates), IL1B_M1 macrophage : Secreted components (activates), AP-1_phosphorylated (activates), IFNg_M1 macrophage : Secreted components (activates)
- IFNa_M1 macrophage : Extracellular Space: level 1 if sa2450 = 1; otherwise 0
   inputs: IFNa_M1 macrophage : Secreted components (activates)
- IFNb_M1 macrophage : Extracellular Space: level 1 if sa2449 = 1; otherwise 0
   inputs: IFNb_M1 macrophage : Secreted components (activates)
- MDM2_phosphorylated: level 1 if sa123 = 1; otherwise 0
   inputs: AKT1 (activates)
   Reference hsa04151+207
- p53_phosphorylated: level 1 if sa278 = 0; otherwise 0
   inputs: MDM2_phosphorylated (inhibits)
   Reference hsa04151+4193 Reference hsa04010+1432 Reference hsa04115+4193
- BCL2L1_M1 macrophage :Mitochondria: level 1 if csa49 = 1 and csa54 = 1; otherwise 0
   inputs: STAT1/STAT2/IRF9_complex (activates), STAT1/STAT1_complex (activates)
   Reference hsa04630+598
- BCL2L1_M1 macrophage :Mitochondria_active: level 1 if sa281 = 1 and sa233 = 0 and sa286 = 0; otherwise 0
   inputs: BCL2L1_M1 macrophage :Mitochondria (activates), BAD (inhibits), Bim (inhibits)
   Reference hsa04151+598 Reference hsa04210+10018
- Mcl1_rna: level 1 if csa49 = 1 and csa54 = 1 and csa9 = 1; otherwise 0
   inputs: STAT1/STAT2/IRF9_complex (activates), STAT1/STAT1_complex (activates), RELA/NFKB1_complex_M1 macrophage : nucleus (activates)
   PMID 24099156
   Reference hsa04151+4170 Reference hsa04630+4170
- Bim: level 1 if sa435 = 1; otherwise 0
   inputs: FOXO_M1 macrophage : nucleus (activates)
- IFNg_M1 macrophage : Extracellular Space: level 1 if sa2448 = 1; otherwise 0
   inputs: IFNg_M1 macrophage : Secreted components (activates)
- STAT1: level 1 if csa464 = 1 or csa462 = 1 or sa3825 = 1 or sa3818 = 1; otherwise 0
   inputs: JAK1/JAK2_complex (activates), JAK1/TYK2_complex (activates), JAK1 (activates), JAK2 (activates)
   Reference hsa04630+6772
- SOS1: level 1 if csa57 = 1; otherwise 0
   inputs: SHP2/GRB2_complex (activates)
   Reference hsa04630+6654
- HRAS: level 1 if sa295 = 1; otherwise 0
   inputs: SOS1 (activates)
   PMID 26617336
   Reference hsa04630+3265
- p21_rna: level 1 if csa54 = 1 and csa49 = 1 and csa63 = 1 and csa9 = 1; otherwise 0
   inputs: STAT1/STAT1_complex (activates), STAT1/STAT2/IRF9_complex (activates), NICD/CSL/SKIP/MAML1/ep300_complex (activates), RELA/NFKB1_complex_M1 macrophage : nucleus (activates)
   PMID 19091404
   Reference hsa04630+1026
- NICD: level 1 if sa308 = 1; otherwise 0
   inputs: NCID (activates)
   Reference hsa04330+4851
- NCID: level 1 if csa60 = 1 and csa62 = 1; otherwise 0
   inputs: notch1/JAG1_complex (activates), gamma secretase complex_complex (activates)
- STAT3: level 1 if csa462 = 1 or sa3818 = 1 or sa3825 = 1; otherwise 0
   inputs: JAK1/TYK2_complex (activates), JAK2 (activates), JAK1 (activates)
   PMID 27734410, PMID 16622035, PMID 22215012
   Reference hsa04630+6774 https://www.sinobiological.com/pathways/il12-signaling-pathway
- IL23_M1 macrophage : Extracellular Space: level 1 if sa2445 = 1; otherwise 0
   inputs: IL23_M1 macrophage : Secreted components (activates)
- p15_rna: level 1 if csa73 = 1; otherwise 0
   inputs: p300/SP1_complex (activates)
   Reference hsa04350+1030
- SMAD2_phosphorylated: level 1 if (csa71 = 1 or csa306 = 1) and csa59 = 1 and sa3835 = 0; otherwise 0
   inputs: SMAD2/SARA_complex (activates), ACVR2A/ACVR2B/INHBA_complex (activates), ACVR2A/ACVR2B/INHBB_complex (activates), SMAD7 (inhibits)
   PMID 31416681
   Reference hsa04350+7046
- CCL2_M1 macrophage : Extracellular Space: level 1 if sa2454 = 1; otherwise 0
   inputs: CCL2_M1 macrophage : Secreted components (activates)
- STAT4: level 1 if csa460 = 1 or sa3825 = 1; otherwise 0
   inputs: JAK2/TYK2_complex (activates), JAK1 (activates)
   https://www.sinobiological.com/pathways/il12-signaling-pathway
- GNAI3: level 1 if (csa86 = 1 or csa92 = 1 or csa272 = 1 or csa377 = 1) and csa88 = 1; otherwise 0
   inputs: GNB/GNG/GNAI3_complex (activates), CCL2/CCR2_complex (activates), CXCR1/IL8_complex (activates), CCL21/CCR7_complex (activates), CXCL1/CXCR1_complex (activates)
   Reference hsa04062+1230 Reference hsa04062+3577
- c-FOS_M1 macrophage : Cytoplasm_active: level 1 if sa406 = 1 and sa407 = 1; otherwise 0
   inputs: c-FOS_M1 macrophage : Cytoplasm (activates), TSG6 (activates)
   PMID 7876106
- c-JUN_phosphorylated_M1 macrophage : Cytoplasm: level 1 if (sa62 = 1 or sa52 = 1) and sa405 = 1; otherwise 0
   inputs: c-JUN (activates), JNK1_phosphorylated_M1 macrophage : Cytoplasm (activates), ERK1_phosphorylated_M1 macrophage : Cytoplasm (activates)
   PMID 11242034, PMID 22606284
- c-JUN: level 1 if csa9 = 1 and sa63 = 1; otherwise 0
   inputs: RELA/NFKB1_complex_M1 macrophage : nucleus (activates), JNK1_phosphorylated_M1 macrophage : nucleus (activates)
   Reference hsa04668+3725
- c-FOS_M1 macrophage : Cytoplasm: level 1 if csa9 = 1; otherwise 0
   inputs: RELA/NFKB1_complex_M1 macrophage : nucleus (activates)
   Reference hsa04668+2353
- c-FOS_M1 macrophage : nucleus: level 1 if sa403 = 1; otherwise 0
   inputs: c-FOS_M1 macrophage : Cytoplasm_active (activates)
- c-JUN_phosphorylated_M1 macrophage : nucleus: level 1 if sa404 = 1; otherwise 0
   inputs: c-JUN_phosphorylated_M1 macrophage : Cytoplasm (activates)
- IL18_M1 macrophage : Cytoplasm: level 1 if sa192 = 1; otherwise 0
   inputs: NFAT5 (activates)
   PMID 21629436
- IL1B_M1 macrophage : Cytoplasm: level 1 if csa9 = 1 and sa192 = 1 and sa54 = 1; otherwise 0
   inputs: RELA/NFKB1_complex_M1 macrophage : nucleus (activates), NFAT5 (activates), AP-1_phosphorylated (activates)
   PMID 21629436
   Reference hsa04064+3553 Reference hsa04620+3553 Reference hsa04668+3553
- NLRP3: level 1 if csa9 = 1; otherwise 0
   inputs: RELA/NFKB1_complex_M1 macrophage : nucleus (activates)
   PMID 31036962
- FAS: level 1 if sa54 = 1 and csa9 = 1; otherwise 0
   inputs: AP-1_phosphorylated (activates), RELA/NFKB1_complex_M1 macrophage : nucleus (activates)
   Reference hsa04668+355
- DAXX: level 1 if csa91 = 1; otherwise 0
   inputs: FASL/FAS_complex (activates)
   Reference hsa04210+355
- FOXO_M1 macrophage : Cytoplasm: level 1 if sa123 = 0; otherwise 0
   inputs: AKT1 (inhibits)
   Reference hsa04151+207
- FOXO_M1 macrophage : nucleus: level 1 if sa433 = 1 and sa123 = 0 or sa435 = 1 and sa437 = 1; otherwise 0
   inputs: FOXO_M1 macrophage : Cytoplasm (activates), AKT1 (inhibits), FOXO_M1 macrophage : nucleus (activates), Sirt1 (activates)
   PMID 21440011, PMID 16076959
   Reference hsa04151+207 Reference hsa04210+331
- IL8_M1 macrophage : Extracellular Space: level 1 if sa2452 = 1; otherwise 0
   inputs: IL8_M1 macrophage : Secreted components (activates)
- Src: level 1 if sa402 = 1; otherwise 0
   inputs: GNAI3 (activates)
   Reference hsa04062+6714
- IL23_M1 macrophage : Secreted components: level 1 if csa9 = 1 and sa54 = 1; otherwise 0
   inputs: RELA/NFKB1_complex_M1 macrophage : nucleus (activates), AP-1_phosphorylated (activates)
   PMID 21515794
- IL12_M1 macrophage : Secreted components: level 1 if csa9 = 1 and sa54 = 1; otherwise 0
   inputs: RELA/NFKB1_complex_M1 macrophage : nucleus (activates), AP-1_phosphorylated (activates)
   PMID 7565674, PMID 11955951
   Reference hsa04620+3592 Reference hsa04620+3663
- IL6_M1 macrophage : Secreted components: level 1 if sa192 = 1 and csa9 = 1; otherwise 0
   inputs: NFAT5 (activates), RELA/NFKB1_complex_M1 macrophage : nucleus (activates)
   Reference hsa04620+3569 Reference hsa04668+K05405 Reference hsa04024+5594
- IFNg_M1 macrophage : Secreted components: level 1 if csa9 = 1 and sa192 = 1 and csa84 = 1; otherwise 0
   inputs: RELA/NFKB1_complex_M1 macrophage : nucleus (activates), NFAT5 (activates), STAT4/STAT4_complex (activates)
   PMID 9374532
   Reference hsa04658+3458
- IFNb_M1 macrophage : Secreted components: level 1 if sa142 = 1 and sa139 = 1; otherwise 0
   inputs: IRF7 (activates), IRF3_phosphorylated (activates)
   Reference hsa04620+3661 Reference hsa04620+3665
- IFNa_M1 macrophage : Secreted components: level 1 if sa142 = 1 and sa139 = 1; otherwise 0
   inputs: IRF7 (activates), IRF3_phosphorylated (activates)
   Reference hsa04620+3661
- FASL_M1 macrophage : Secreted components: level 1 if sa54 = 1; otherwise 0
   inputs: AP-1_phosphorylated (activates)
- IL8_M1 macrophage : Secreted components: level 1 if csa9 = 1 and sa54 = 1; otherwise 0
   inputs: RELA/NFKB1_complex_M1 macrophage : nucleus (activates), AP-1_phosphorylated (activates)
   Reference hsa04064+3576 Reference hsa04620+3576 Reference hsa04620+3663
- CCL2_M1 macrophage : Secreted components: level 1 if csa9 = 1 and sa192 = 1 and sa54 = 1; otherwise 0
   inputs: RELA/NFKB1_complex_M1 macrophage : nucleus (activates), NFAT5 (activates), AP-1_phosphorylated (activates)
   PMID 23583295, PMID 28192374, PMID 27413250
   Reference hsa04668+6347
- CSF2_M1 macrophage : Secreted components: level 1 if csa9 = 1 and sa54 = 1 and sa192 = 1; otherwise 0
   inputs: RELA/NFKB1_complex_M1 macrophage : nucleus (activates), AP-1_phosphorylated (activates), NFAT5 (activates)
   PMID 2406568, PMID 28396011
   Reference hsa04668+K05427 Reference hsa04668+1437
- TNF_M1 macrophage : Secreted components: level 1 if sa80 = 1; otherwise 0
   inputs: TNFA_rna (activates)
- IL18_M1 macrophage : Secreted components: level 1 if sa419 = 1 and csa90 = 1; otherwise 0
   inputs: IL18_M1 macrophage : Cytoplasm (activates), NLRP3 INFLAMMASOME_complex (activates)
   PMID 31036962
- IL1B_M1 macrophage : Secreted components: level 1 if sa420 = 1 and csa90 = 1; otherwise 0
   inputs: IL1B_M1 macrophage : Cytoplasm (activates), NLRP3 INFLAMMASOME_complex (activates)
   PMID 31036962
- IKK2_phosphorylated: level 1 if sa2541 = 1; otherwise 0
   inputs: PRKCQ (activates)
   PMID 10648602
- PTK2: level 1 if csa298 = 1; otherwise 0
   inputs: ITGB1/ITGA1/col4a_complex (activates)
- CXCL1_M1 macrophage : Extracellular Space: level 1 if sa103 = 1; otherwise 0
   inputs: CXCL1_M1 macrophage : Secreted components (activates)
- RHOA: level 1 if csa386 = 1 and sa3838 = 0; otherwise 0
   inputs: GNA12/GNA13_complex (activates), PRKG1 (inhibits)
   PMID 17604107
- PTPN6: level 1 if csa396 = 1; otherwise 0
   inputs: HLA-B/LILRB1_complex (activates)
   Reference hsa04662+10288
- SYK: level 1 if sa3309 = 0; otherwise 0
   inputs: PTPN6 (inhibits)
   Reference hsa04662+6850
- PIK3AP1_phosphorylated: level 1 if sa3311 = 1; otherwise 0
   inputs: SYK (activates)
   Reference hsa04662+118788
- CRKL_phosphorylated: level 1 if csa462 = 1; otherwise 0
   inputs: JAK1/TYK2_complex (activates)
   PMID 9872990
- STAT5_phosphorylated: level 1 if csa462 = 1; otherwise 0
   inputs: JAK1/TYK2_complex (activates)
   PMID 9872990
- c-Myc_rna: level 1 if csa405 = 1; otherwise 0
   inputs: STAT5/CRKL_complex (activates)
   PMID 29728695
- JAK2: level 1 if csa82 = 1 or csa272 = 1 or csa86 = 1 or csa92 = 1; otherwise 0
   inputs: IL6/IL6R/IL6ST_complex (activates), CCL21/CCR7_complex (activates), CCL2/CCR2_complex (activates), CXCR1/IL8_complex (activates)
   Reference hsa04630+3717 Reference hsa04630+9021 Reference hsa04062+729230
- JAK1: level 1 if csa314 = 1; otherwise 0
   inputs: IL11/IL11Ra/IL6ST_complex (activates)
   Reference hsa04630+3590
- FASL_M1 macrophage : Extracellular Space: level 1 if sa2451 = 1; otherwise 0
   inputs: FASL_M1 macrophage : Secreted components (activates)